oxyphencyclimine
Homo sapiens, Comparative Toxicogenomics Database, MeSH C100201

Oxyphencyclimine results in decreased activity of protein:
- KCNH2 (PMID 28551711)
